CELF6 (CUGBP, Elav-like family member 6)
Signalling relations curated in SPIKE. Organism: Homo sapiens.

Upstream: ATM regulates (effect not stated) CELF6 by phosphorylation [Bennetzen 2010, PMID 20164059]